A compound

Properties:
- Formula: C16H24O8
- Exact mass: 344.1471
- Mol weight: 344.357

Classification:
- Lipids > PR  Prenol lipids > PR01 Isoprenoids > PR0102 C10 isoprenoids (monoterpenes) > PR010207 Iridoid, 10-alkyliridoid and secoiridoid monoterpenoids
- Glycosides > O-glycosides > Iridoid glycosides

This compound is Iridotrial glucoside.
KEGG compound C11653

Cross-references:
- PubChem: 13818
- ChEBI: 5969
- LIPIDMAPS: LMPR0102070024
- 3DMET: B04290
- NIKKAJI: J2.775.736G
